CSRP2 (Homo sapiens): relations recorded in Comparative Toxicogenomics Database
Pathway Commons computed the links between genes from records about chemicals. Many just mean that two genes share a chemical or a treatment in the cited papers.

CSRP2 has its expression controlled by FGF2 [PMID 37664457]; INS [PMID 28628672]; NOG [PMID 27188386]; RGS2 [PMID 34170685].
CSRP2 has its state changed by AQP7 [PMID 11972053, 32406909]; AQP9 [PMID 11972053, 19341753, 32406909]; AS3MT [PMID 28537708, 32406909]; CTSL [PMID 23968587, 32406909]; GSTO1 [PMID 16930657, 32406909]; PNP [PMID 12928150, 19248796, 32406909]; SLCO1B1 [PMID 16479312, 32406909].
CSRP2 is affected by 17beta-estradiol [PMID 18191855, 22574217]; 17beta-hydroxy-5alpha-androstan-3-one [PMID 29581250]; 3,3',5,5'-tetrabromobisphenol A [PMID 31675489]; 3-isobutyl-1-methyl-7H-xanthine [PMID 28628672]; Arsenic [PMID 32525701]; Arsenic Trioxide [PMID 19128835, 25258189]; Bisphenol B [PMID 34186270]; CGP 52608 [PMID 28238834]; Copper [PMID 24690739]; Lactic Acid [PMID 30851411]; Licochalcone B [PMID 33647349]; Resveratrol [PMID 23557933]; S-(1,2-dichlorovinyl)-L-cysteine [PMID 35811015]; Tungsten carbide [PMID 18078969]; Zinc deficiency [PMID 18593933]; acrylamide [PMID 32763439]; aflatoxin B1 [PMID 19770486, 22100608, 27153756]; all-trans-retinoic acid [PMID 16604517, 21934132]; aristolochic acid A [PMID 33212167]; arsenite(3-) [PMID 32406909]; atrazine [PMID 22378314]; benzo[a]pyrene [PMID 20064835]; beta-naphthoflavone [PMID 32858204]; bisphenol A [PMID 25181051, 30903817, 31601247, 31675489]; butanal [PMID 26079696].
CSRP2 is affected by cadmium atom [PMID 21120746]; chloropicrin [PMID 26352163]; cobalt atom [PMID 18078969]; cobalt dichloride [PMID 22202117]; cocaine [PMID 18000554]; copper(II) sulfate [PMID 19549813]; cyclosporin A [PMID 20106945, 21632981, 25562108, 27989131]; dexamethasone [PMID 28628672]; disulfiram [PMID 24690739]; dorsomorphin [PMID 27188386]; doxorubicin [PMID 29385562, 29803840]; gemcitabine [PMID 17039268]; hydrogen peroxide [PMID 20044591]; hydroquinone [PMID 31256213]; indometacin [PMID 28628672]; ivermectin [PMID 32959892]; leflunomide [PMID 28988120]; lipopolysaccharide [PMID 35811015]; paracetamol [PMID 21420995, 33387578]; pentanal [PMID 26079696]; phenobarbital [PMID 19159669]; progesterone [PMID 21795739]; quercetin [PMID 21632981]; silicon dioxide [PMID 25351596]; sunitinib [PMID 31533062].
CSRP2 is affected by temozolomide [PMID 31758290]; thapsigargin [PMID 22378314]; trichostatin A [PMID 26272509, 27188386]; tunicamycin [PMID 22378314]; urethane [PMID 28818685]; valproic acid [PMID 23179753, 25979313]; zinc dichloride [PMID 22202117]; zoledronic acid [PMID 24714768].
CSRP2 is in a complex with G3BP1; RORA.